2,4,5,2',5'-pentachlorobiphenyl (part 6 of 17)
Mus musculus, Comparative Toxicogenomics Database, MeSH C009828

- [2,4,4'-trichlorobiphenyl co-treated with 2,5,2',5'-tetrachlorobiphenyl co-treated with 2,4,5,2',5'-pentachlorobiphenyl co-treated with 2,2',3',4,4',5-hexachlorobiphenyl co-treated with 2,4,5,2',4',5'-hexachlorobiphenyl co-treated with PCB 180] results in decreased expression of FGF14 mRNA (PMID 25510870)
- [2,4,4'-trichlorobiphenyl co-treated with 2,5,2',5'-tetrachlorobiphenyl co-treated with 2,4,5,2',5'-pentachlorobiphenyl co-treated with 2,2',3',4,4',5-hexachlorobiphenyl co-treated with 2,4,5,2',4',5'-hexachlorobiphenyl co-treated with PCB 180] results in decreased expression of FGF21 mRNA (PMID 25510870)
- [2,4,4'-trichlorobiphenyl co-treated with 2,5,2',5'-tetrachlorobiphenyl co-treated with 2,4,5,2',5'-pentachlorobiphenyl co-treated with 2,2',3',4,4',5-hexachlorobiphenyl co-treated with 2,4,5,2',4',5'-hexachlorobiphenyl co-treated with PCB 180] results in increased expression of FGF3 mRNA (PMID 25510870)
- [2,4,4'-trichlorobiphenyl co-treated with 2,5,2',5'-tetrachlorobiphenyl co-treated with 2,4,5,2',5'-pentachlorobiphenyl co-treated with 2,2',3',4,4',5-hexachlorobiphenyl co-treated with 2,4,5,2',4',5'-hexachlorobiphenyl co-treated with PCB 180] results in decreased expression of FGF6 mRNA (PMID 25510870)
- [2,4,4'-trichlorobiphenyl co-treated with 2,5,2',5'-tetrachlorobiphenyl co-treated with 2,4,5,2',5'-pentachlorobiphenyl co-treated with 2,2',3',4,4',5-hexachlorobiphenyl co-treated with 2,4,5,2',4',5'-hexachlorobiphenyl co-treated with PCB 180] results in decreased expression of FGF7 mRNA (PMID 25510870)
- [2,4,4'-trichlorobiphenyl co-treated with 2,5,2',5'-tetrachlorobiphenyl co-treated with 2,4,5,2',5'-pentachlorobiphenyl co-treated with 2,2',3',4,4',5-hexachlorobiphenyl co-treated with 2,4,5,2',4',5'-hexachlorobiphenyl co-treated with PCB 180] results in decreased expression of FGGY mRNA (PMID 25510870)
- [2,4,4'-trichlorobiphenyl co-treated with 2,5,2',5'-tetrachlorobiphenyl co-treated with 2,4,5,2',5'-pentachlorobiphenyl co-treated with 2,2',3',4,4',5-hexachlorobiphenyl co-treated with 2,4,5,2',4',5'-hexachlorobiphenyl co-treated with PCB 180] results in decreased expression of FHIP1A mRNA (PMID 25510870)
- [2,4,4'-trichlorobiphenyl co-treated with 2,5,2',5'-tetrachlorobiphenyl co-treated with 2,4,5,2',5'-pentachlorobiphenyl co-treated with 2,2',3',4,4',5-hexachlorobiphenyl co-treated with 2,4,5,2',4',5'-hexachlorobiphenyl co-treated with PCB 180] results in increased expression of FIGNL1 mRNA (PMID 25510870)
- [2,4,4'-trichlorobiphenyl co-treated with 2,5,2',5'-tetrachlorobiphenyl co-treated with 2,4,5,2',5'-pentachlorobiphenyl co-treated with 2,2',3',4,4',5-hexachlorobiphenyl co-treated with 2,4,5,2',4',5'-hexachlorobiphenyl co-treated with PCB 180] results in increased expression of FITM1 mRNA (PMID 25510870)
- [2,4,4'-trichlorobiphenyl co-treated with 2,5,2',5'-tetrachlorobiphenyl co-treated with 2,4,5,2',5'-pentachlorobiphenyl co-treated with 2,2',3',4,4',5-hexachlorobiphenyl co-treated with 2,4,5,2',4',5'-hexachlorobiphenyl co-treated with PCB 180] results in decreased expression of FKBP1A mRNA (PMID 25510870)
- [2,4,4'-trichlorobiphenyl co-treated with 2,5,2',5'-tetrachlorobiphenyl co-treated with 2,4,5,2',5'-pentachlorobiphenyl co-treated with 2,2',3',4,4',5-hexachlorobiphenyl co-treated with 2,4,5,2',4',5'-hexachlorobiphenyl co-treated with PCB 180] results in increased expression of FLNA mRNA (PMID 25510870)
- [2,4,4'-trichlorobiphenyl co-treated with 2,5,2',5'-tetrachlorobiphenyl co-treated with 2,4,5,2',5'-pentachlorobiphenyl co-treated with 2,2',3',4,4',5-hexachlorobiphenyl co-treated with 2,4,5,2',4',5'-hexachlorobiphenyl co-treated with PCB 180] results in increased expression of FLT1 mRNA (PMID 25510870)
- [2,4,4'-trichlorobiphenyl co-treated with 2,5,2',5'-tetrachlorobiphenyl co-treated with 2,4,5,2',5'-pentachlorobiphenyl co-treated with 2,2',3',4,4',5-hexachlorobiphenyl co-treated with 2,4,5,2',4',5'-hexachlorobiphenyl co-treated with PCB 180] results in increased expression of FN1 mRNA (PMID 25510870)
- [2,4,4'-trichlorobiphenyl co-treated with 2,5,2',5'-tetrachlorobiphenyl co-treated with 2,4,5,2',5'-pentachlorobiphenyl co-treated with 2,2',3',4,4',5-hexachlorobiphenyl co-treated with 2,4,5,2',4',5'-hexachlorobiphenyl co-treated with PCB 180] results in decreased expression of FNBP1 mRNA (PMID 25510870)
- [2,4,4'-trichlorobiphenyl co-treated with 2,5,2',5'-tetrachlorobiphenyl co-treated with 2,4,5,2',5'-pentachlorobiphenyl co-treated with 2,2',3',4,4',5-hexachlorobiphenyl co-treated with 2,4,5,2',4',5'-hexachlorobiphenyl co-treated with PCB 180] results in increased expression of FNBP1L mRNA (PMID 25510870)
- [2,4,4'-trichlorobiphenyl co-treated with 2,5,2',5'-tetrachlorobiphenyl co-treated with 2,4,5,2',5'-pentachlorobiphenyl co-treated with 2,2',3',4,4',5-hexachlorobiphenyl co-treated with 2,4,5,2',4',5'-hexachlorobiphenyl co-treated with PCB 180] results in increased expression of FNBP4 mRNA (PMID 25510870)
- [2,4,4'-trichlorobiphenyl co-treated with 2,5,2',5'-tetrachlorobiphenyl co-treated with 2,4,5,2',5'-pentachlorobiphenyl co-treated with 2,2',3',4,4',5-hexachlorobiphenyl co-treated with 2,4,5,2',4',5'-hexachlorobiphenyl co-treated with PCB 180] results in increased expression of FNDC1 mRNA (PMID 25510870)
- [2,4,4'-trichlorobiphenyl co-treated with 2,5,2',5'-tetrachlorobiphenyl co-treated with 2,4,5,2',5'-pentachlorobiphenyl co-treated with 2,2',3',4,4',5-hexachlorobiphenyl co-treated with 2,4,5,2',4',5'-hexachlorobiphenyl co-treated with PCB 180] results in decreased expression of FOLR1 mRNA (PMID 25510870)
- [2,4,4'-trichlorobiphenyl co-treated with 2,5,2',5'-tetrachlorobiphenyl co-treated with 2,4,5,2',5'-pentachlorobiphenyl co-treated with 2,2',3',4,4',5-hexachlorobiphenyl co-treated with 2,4,5,2',4',5'-hexachlorobiphenyl co-treated with PCB 180] results in decreased expression of FOXL2 mRNA (PMID 25510870)
- [2,4,4'-trichlorobiphenyl co-treated with 2,5,2',5'-tetrachlorobiphenyl co-treated with 2,4,5,2',5'-pentachlorobiphenyl co-treated with 2,2',3',4,4',5-hexachlorobiphenyl co-treated with 2,4,5,2',4',5'-hexachlorobiphenyl co-treated with PCB 180] results in increased expression of FOXM1 mRNA (PMID 25510870)
- [2,4,4'-trichlorobiphenyl co-treated with 2,5,2',5'-tetrachlorobiphenyl co-treated with 2,4,5,2',5'-pentachlorobiphenyl co-treated with 2,2',3',4,4',5-hexachlorobiphenyl co-treated with 2,4,5,2',4',5'-hexachlorobiphenyl co-treated with PCB 180] results in increased expression of FOXP1 mRNA (PMID 25510870)
- [2,4,4'-trichlorobiphenyl co-treated with 2,5,2',5'-tetrachlorobiphenyl co-treated with 2,4,5,2',5'-pentachlorobiphenyl co-treated with 2,2',3',4,4',5-hexachlorobiphenyl co-treated with 2,4,5,2',4',5'-hexachlorobiphenyl co-treated with PCB 180] results in increased expression of FOXP2 mRNA (PMID 25510870)
- [2,4,4'-trichlorobiphenyl co-treated with 2,5,2',5'-tetrachlorobiphenyl co-treated with 2,4,5,2',5'-pentachlorobiphenyl co-treated with 2,2',3',4,4',5-hexachlorobiphenyl co-treated with 2,4,5,2',4',5'-hexachlorobiphenyl co-treated with PCB 180] results in increased expression of FRMD4A mRNA (PMID 25510870)
- [2,4,4'-trichlorobiphenyl co-treated with 2,5,2',5'-tetrachlorobiphenyl co-treated with 2,4,5,2',5'-pentachlorobiphenyl co-treated with 2,2',3',4,4',5-hexachlorobiphenyl co-treated with 2,4,5,2',4',5'-hexachlorobiphenyl co-treated with PCB 180] results in increased expression of FRMPD3 mRNA (PMID 25510870)
- [2,4,4'-trichlorobiphenyl co-treated with 2,5,2',5'-tetrachlorobiphenyl co-treated with 2,4,5,2',5'-pentachlorobiphenyl co-treated with 2,2',3',4,4',5-hexachlorobiphenyl co-treated with 2,4,5,2',4',5'-hexachlorobiphenyl co-treated with PCB 180] results in decreased expression of FRMPD4 mRNA (PMID 25510870)
- [2,4,4'-trichlorobiphenyl co-treated with 2,5,2',5'-tetrachlorobiphenyl co-treated with 2,4,5,2',5'-pentachlorobiphenyl co-treated with 2,2',3',4,4',5-hexachlorobiphenyl co-treated with 2,4,5,2',4',5'-hexachlorobiphenyl co-treated with PCB 180] results in decreased expression of FRY mRNA (PMID 25510870)
- [2,4,4'-trichlorobiphenyl co-treated with 2,5,2',5'-tetrachlorobiphenyl co-treated with 2,4,5,2',5'-pentachlorobiphenyl co-treated with 2,2',3',4,4',5-hexachlorobiphenyl co-treated with 2,4,5,2',4',5'-hexachlorobiphenyl co-treated with PCB 180] results in increased expression of FRYL mRNA (PMID 25510870)
- [2,4,5,2',5'-pentachlorobiphenyl co-treated with 2,3',4,4',5-pentachlorobiphenyl] results in increased expression of FSHB mRNA (PMID 27417426)
- [2,4,4'-trichlorobiphenyl co-treated with 2,5,2',5'-tetrachlorobiphenyl co-treated with 2,4,5,2',5'-pentachlorobiphenyl co-treated with 2,2',3',4,4',5-hexachlorobiphenyl co-treated with 2,4,5,2',4',5'-hexachlorobiphenyl co-treated with PCB 180] results in increased expression of FTSJ1 mRNA (PMID 25510870)
- [2,4,4'-trichlorobiphenyl co-treated with 2,5,2',5'-tetrachlorobiphenyl co-treated with 2,4,5,2',5'-pentachlorobiphenyl co-treated with 2,2',3',4,4',5-hexachlorobiphenyl co-treated with 2,4,5,2',4',5'-hexachlorobiphenyl co-treated with PCB 180] results in decreased expression of FUOM mRNA (PMID 25510870)
- [2,4,4'-trichlorobiphenyl co-treated with 2,5,2',5'-tetrachlorobiphenyl co-treated with 2,4,5,2',5'-pentachlorobiphenyl co-treated with 2,2',3',4,4',5-hexachlorobiphenyl co-treated with 2,4,5,2',4',5'-hexachlorobiphenyl co-treated with PCB 180] results in decreased expression of FUT7 mRNA (PMID 25510870)
- [2,4,4'-trichlorobiphenyl co-treated with 2,5,2',5'-tetrachlorobiphenyl co-treated with 2,4,5,2',5'-pentachlorobiphenyl co-treated with 2,2',3',4,4',5-hexachlorobiphenyl co-treated with 2,4,5,2',4',5'-hexachlorobiphenyl co-treated with PCB 180] results in decreased expression of FXYD1 mRNA (PMID 25510870)
- [2,4,4'-trichlorobiphenyl co-treated with 2,5,2',5'-tetrachlorobiphenyl co-treated with 2,4,5,2',5'-pentachlorobiphenyl co-treated with 2,2',3',4,4',5-hexachlorobiphenyl co-treated with 2,4,5,2',4',5'-hexachlorobiphenyl co-treated with PCB 180] results in increased expression of G2E3 mRNA (PMID 25510870)
- [2,4,4'-trichlorobiphenyl co-treated with 2,5,2',5'-tetrachlorobiphenyl co-treated with 2,4,5,2',5'-pentachlorobiphenyl co-treated with 2,2',3',4,4',5-hexachlorobiphenyl co-treated with 2,4,5,2',4',5'-hexachlorobiphenyl co-treated with PCB 180] results in decreased expression of GAA mRNA (PMID 25510870)
- [2,4,4'-trichlorobiphenyl co-treated with 2,5,2',5'-tetrachlorobiphenyl co-treated with 2,4,5,2',5'-pentachlorobiphenyl co-treated with 2,2',3',4,4',5-hexachlorobiphenyl co-treated with 2,4,5,2',4',5'-hexachlorobiphenyl co-treated with PCB 180] results in increased expression of GABPB1 mRNA (PMID 25510870)
- [2,4,4'-trichlorobiphenyl co-treated with 2,5,2',5'-tetrachlorobiphenyl co-treated with 2,4,5,2',5'-pentachlorobiphenyl co-treated with 2,2',3',4,4',5-hexachlorobiphenyl co-treated with 2,4,5,2',4',5'-hexachlorobiphenyl co-treated with PCB 180] results in decreased expression of GABRP mRNA (PMID 25510870)
- [2,4,4'-trichlorobiphenyl co-treated with 2,5,2',5'-tetrachlorobiphenyl co-treated with 2,4,5,2',5'-pentachlorobiphenyl co-treated with 2,2',3',4,4',5-hexachlorobiphenyl co-treated with 2,4,5,2',4',5'-hexachlorobiphenyl co-treated with PCB 180] results in decreased expression of GADL1 mRNA (PMID 25510870)
- [2,4,4'-trichlorobiphenyl co-treated with 2,5,2',5'-tetrachlorobiphenyl co-treated with 2,4,5,2',5'-pentachlorobiphenyl co-treated with 2,2',3',4,4',5-hexachlorobiphenyl co-treated with 2,4,5,2',4',5'-hexachlorobiphenyl co-treated with PCB 180] results in decreased expression of GALNS mRNA (PMID 25510870)
- [2,4,4'-trichlorobiphenyl co-treated with 2,5,2',5'-tetrachlorobiphenyl co-treated with 2,4,5,2',5'-pentachlorobiphenyl co-treated with 2,2',3',4,4',5-hexachlorobiphenyl co-treated with 2,4,5,2',4',5'-hexachlorobiphenyl co-treated with PCB 180] results in decreased expression of GALNT15 mRNA (PMID 25510870)
- [2,4,4'-trichlorobiphenyl co-treated with 2,5,2',5'-tetrachlorobiphenyl co-treated with 2,4,5,2',5'-pentachlorobiphenyl co-treated with 2,2',3',4,4',5-hexachlorobiphenyl co-treated with 2,4,5,2',4',5'-hexachlorobiphenyl co-treated with PCB 180] results in decreased expression of GALNT17 mRNA (PMID 25510870)
- [2,4,4'-trichlorobiphenyl co-treated with 2,5,2',5'-tetrachlorobiphenyl co-treated with 2,4,5,2',5'-pentachlorobiphenyl co-treated with 2,2',3',4,4',5-hexachlorobiphenyl co-treated with 2,4,5,2',4',5'-hexachlorobiphenyl co-treated with PCB 180] results in decreased expression of GALNTL6 mRNA (PMID 25510870)
- [2,4,4'-trichlorobiphenyl co-treated with 2,5,2',5'-tetrachlorobiphenyl co-treated with 2,4,5,2',5'-pentachlorobiphenyl co-treated with 2,2',3',4,4',5-hexachlorobiphenyl co-treated with 2,4,5,2',4',5'-hexachlorobiphenyl co-treated with PCB 180] results in increased expression of GALR1 mRNA (PMID 25510870)
- [2,4,4'-trichlorobiphenyl co-treated with 2,5,2',5'-tetrachlorobiphenyl co-treated with 2,4,5,2',5'-pentachlorobiphenyl co-treated with 2,2',3',4,4',5-hexachlorobiphenyl co-treated with 2,4,5,2',4',5'-hexachlorobiphenyl co-treated with PCB 180] results in decreased expression of GAPDHS mRNA (PMID 25510870)
- [2,4,4'-trichlorobiphenyl co-treated with 2,5,2',5'-tetrachlorobiphenyl co-treated with 2,4,5,2',5'-pentachlorobiphenyl co-treated with 2,2',3',4,4',5-hexachlorobiphenyl co-treated with 2,4,5,2',4',5'-hexachlorobiphenyl co-treated with PCB 180] results in increased expression of GAR1 mRNA (PMID 25510870)
- [2,4,4'-trichlorobiphenyl co-treated with 2,5,2',5'-tetrachlorobiphenyl co-treated with 2,4,5,2',5'-pentachlorobiphenyl co-treated with 2,2',3',4,4',5-hexachlorobiphenyl co-treated with 2,4,5,2',4',5'-hexachlorobiphenyl co-treated with PCB 180] results in decreased expression of GARNL3 mRNA (PMID 25510870)
- [2,4,4'-trichlorobiphenyl co-treated with 2,5,2',5'-tetrachlorobiphenyl co-treated with 2,4,5,2',5'-pentachlorobiphenyl co-treated with 2,2',3',4,4',5-hexachlorobiphenyl co-treated with 2,4,5,2',4',5'-hexachlorobiphenyl co-treated with PCB 180] results in decreased expression of GAS7 mRNA (PMID 25510870)
- [2,4,4'-trichlorobiphenyl co-treated with 2,5,2',5'-tetrachlorobiphenyl co-treated with 2,4,5,2',5'-pentachlorobiphenyl co-treated with 2,2',3',4,4',5-hexachlorobiphenyl co-treated with 2,4,5,2',4',5'-hexachlorobiphenyl co-treated with PCB 180] results in increased expression of GATA1 mRNA (PMID 25510870)
- [2,4,4'-trichlorobiphenyl co-treated with 2,5,2',5'-tetrachlorobiphenyl co-treated with 2,4,5,2',5'-pentachlorobiphenyl co-treated with 2,2',3',4,4',5-hexachlorobiphenyl co-treated with 2,4,5,2',4',5'-hexachlorobiphenyl co-treated with PCB 180] results in increased expression of GATA3 mRNA (PMID 25510870)
- [2,4,4'-trichlorobiphenyl co-treated with 2,5,2',5'-tetrachlorobiphenyl co-treated with 2,4,5,2',5'-pentachlorobiphenyl co-treated with 2,2',3',4,4',5-hexachlorobiphenyl co-treated with 2,4,5,2',4',5'-hexachlorobiphenyl co-treated with PCB 180] results in decreased expression of GATAD1 mRNA (PMID 25510870)
- [2,4,4'-trichlorobiphenyl co-treated with 2,5,2',5'-tetrachlorobiphenyl co-treated with 2,4,5,2',5'-pentachlorobiphenyl co-treated with 2,2',3',4,4',5-hexachlorobiphenyl co-treated with 2,4,5,2',4',5'-hexachlorobiphenyl co-treated with PCB 180] results in increased expression of GBP4 mRNA (PMID 25510870)
- [2,4,4'-trichlorobiphenyl co-treated with 2,5,2',5'-tetrachlorobiphenyl co-treated with 2,4,5,2',5'-pentachlorobiphenyl co-treated with 2,2',3',4,4',5-hexachlorobiphenyl co-treated with 2,4,5,2',4',5'-hexachlorobiphenyl co-treated with PCB 180] results in decreased expression of GBX1 mRNA (PMID 25510870)
- [2,4,4'-trichlorobiphenyl co-treated with 2,5,2',5'-tetrachlorobiphenyl co-treated with 2,4,5,2',5'-pentachlorobiphenyl co-treated with 2,2',3',4,4',5-hexachlorobiphenyl co-treated with 2,4,5,2',4',5'-hexachlorobiphenyl co-treated with PCB 180] results in increased expression of GDAP10 mRNA (PMID 25510870)
- [2,4,4'-trichlorobiphenyl co-treated with 2,5,2',5'-tetrachlorobiphenyl co-treated with 2,4,5,2',5'-pentachlorobiphenyl co-treated with 2,2',3',4,4',5-hexachlorobiphenyl co-treated with 2,4,5,2',4',5'-hexachlorobiphenyl co-treated with PCB 180] results in decreased expression of GDF6 mRNA (PMID 25510870)
- [2,4,4'-trichlorobiphenyl co-treated with 2,5,2',5'-tetrachlorobiphenyl co-treated with 2,4,5,2',5'-pentachlorobiphenyl co-treated with 2,2',3',4,4',5-hexachlorobiphenyl co-treated with 2,4,5,2',4',5'-hexachlorobiphenyl co-treated with PCB 180] results in increased expression of GDPD5 mRNA (PMID 25510870)
- [2,4,4'-trichlorobiphenyl co-treated with 2,5,2',5'-tetrachlorobiphenyl co-treated with 2,4,5,2',5'-pentachlorobiphenyl co-treated with 2,2',3',4,4',5-hexachlorobiphenyl co-treated with 2,4,5,2',4',5'-hexachlorobiphenyl co-treated with PCB 180] results in increased expression of GDPGP1 mRNA (PMID 25510870)
- [2,4,4'-trichlorobiphenyl co-treated with 2,5,2',5'-tetrachlorobiphenyl co-treated with 2,4,5,2',5'-pentachlorobiphenyl co-treated with 2,2',3',4,4',5-hexachlorobiphenyl co-treated with 2,4,5,2',4',5'-hexachlorobiphenyl co-treated with PCB 180] results in increased expression of GEMIN6 mRNA (PMID 25510870)
- [2,4,4'-trichlorobiphenyl co-treated with 2,5,2',5'-tetrachlorobiphenyl co-treated with 2,4,5,2',5'-pentachlorobiphenyl co-treated with 2,2',3',4,4',5-hexachlorobiphenyl co-treated with 2,4,5,2',4',5'-hexachlorobiphenyl co-treated with PCB 180] results in decreased expression of GFOD1 mRNA (PMID 25510870)
- [2,4,4'-trichlorobiphenyl co-treated with 2,5,2',5'-tetrachlorobiphenyl co-treated with 2,4,5,2',5'-pentachlorobiphenyl co-treated with 2,2',3',4,4',5-hexachlorobiphenyl co-treated with 2,4,5,2',4',5'-hexachlorobiphenyl co-treated with PCB 180] results in increased expression of GFRA2 mRNA (PMID 25510870)
- [2,4,4'-trichlorobiphenyl co-treated with 2,5,2',5'-tetrachlorobiphenyl co-treated with 2,4,5,2',5'-pentachlorobiphenyl co-treated with 2,2',3',4,4',5-hexachlorobiphenyl co-treated with 2,4,5,2',4',5'-hexachlorobiphenyl co-treated with PCB 180] results in decreased expression of GGACT mRNA (PMID 25510870)
- [2,4,4'-trichlorobiphenyl co-treated with 2,5,2',5'-tetrachlorobiphenyl co-treated with 2,4,5,2',5'-pentachlorobiphenyl co-treated with 2,2',3',4,4',5-hexachlorobiphenyl co-treated with 2,4,5,2',4',5'-hexachlorobiphenyl co-treated with PCB 180] results in decreased expression of GGNBP1 mRNA (PMID 25510870)
- [2,4,4'-trichlorobiphenyl co-treated with 2,5,2',5'-tetrachlorobiphenyl co-treated with 2,4,5,2',5'-pentachlorobiphenyl co-treated with 2,2',3',4,4',5-hexachlorobiphenyl co-treated with 2,4,5,2',4',5'-hexachlorobiphenyl co-treated with PCB 180] results in decreased expression of GGT6 mRNA (PMID 25510870)
- [2,4,4'-trichlorobiphenyl co-treated with 2,5,2',5'-tetrachlorobiphenyl co-treated with 2,4,5,2',5'-pentachlorobiphenyl co-treated with 2,2',3',4,4',5-hexachlorobiphenyl co-treated with 2,4,5,2',4',5'-hexachlorobiphenyl co-treated with PCB 180] results in increased expression of GIMAP8 mRNA (PMID 25510870)
- [2,4,4'-trichlorobiphenyl co-treated with 2,5,2',5'-tetrachlorobiphenyl co-treated with 2,4,5,2',5'-pentachlorobiphenyl co-treated with 2,2',3',4,4',5-hexachlorobiphenyl co-treated with 2,4,5,2',4',5'-hexachlorobiphenyl co-treated with PCB 180] results in increased expression of GINS1 mRNA (PMID 25510870)
- [2,4,4'-trichlorobiphenyl co-treated with 2,5,2',5'-tetrachlorobiphenyl co-treated with 2,4,5,2',5'-pentachlorobiphenyl co-treated with 2,2',3',4,4',5-hexachlorobiphenyl co-treated with 2,4,5,2',4',5'-hexachlorobiphenyl co-treated with PCB 180] results in decreased expression of GIPC2 mRNA (PMID 25510870)
- [2,4,4'-trichlorobiphenyl co-treated with 2,5,2',5'-tetrachlorobiphenyl co-treated with 2,4,5,2',5'-pentachlorobiphenyl co-treated with 2,2',3',4,4',5-hexachlorobiphenyl co-treated with 2,4,5,2',4',5'-hexachlorobiphenyl co-treated with PCB 180] results in increased expression of GLCE mRNA (PMID 25510870)
- [2,4,4'-trichlorobiphenyl co-treated with 2,5,2',5'-tetrachlorobiphenyl co-treated with 2,4,5,2',5'-pentachlorobiphenyl co-treated with 2,2',3',4,4',5-hexachlorobiphenyl co-treated with 2,4,5,2',4',5'-hexachlorobiphenyl co-treated with PCB 180] results in increased expression of GLI2 mRNA (PMID 25510870)
- [2,4,4'-trichlorobiphenyl co-treated with 2,5,2',5'-tetrachlorobiphenyl co-treated with 2,4,5,2',5'-pentachlorobiphenyl co-treated with 2,2',3',4,4',5-hexachlorobiphenyl co-treated with 2,4,5,2',4',5'-hexachlorobiphenyl co-treated with PCB 180] results in decreased expression of GLS mRNA (PMID 25510870)
- [2,4,4'-trichlorobiphenyl co-treated with 2,5,2',5'-tetrachlorobiphenyl co-treated with 2,4,5,2',5'-pentachlorobiphenyl co-treated with 2,2',3',4,4',5-hexachlorobiphenyl co-treated with 2,4,5,2',4',5'-hexachlorobiphenyl co-treated with PCB 180] results in decreased expression of GLT1D1 mRNA (PMID 25510870)
- [2,4,4'-trichlorobiphenyl co-treated with 2,5,2',5'-tetrachlorobiphenyl co-treated with 2,4,5,2',5'-pentachlorobiphenyl co-treated with 2,2',3',4,4',5-hexachlorobiphenyl co-treated with 2,4,5,2',4',5'-hexachlorobiphenyl co-treated with PCB 180] results in decreased expression of GLTP mRNA (PMID 25510870)
- [2,4,4'-trichlorobiphenyl co-treated with 2,5,2',5'-tetrachlorobiphenyl co-treated with 2,4,5,2',5'-pentachlorobiphenyl co-treated with 2,2',3',4,4',5-hexachlorobiphenyl co-treated with 2,4,5,2',4',5'-hexachlorobiphenyl co-treated with PCB 180] results in increased expression of GMEB1 mRNA (PMID 25510870)
- [2,4,4'-trichlorobiphenyl co-treated with 2,5,2',5'-tetrachlorobiphenyl co-treated with 2,4,5,2',5'-pentachlorobiphenyl co-treated with 2,2',3',4,4',5-hexachlorobiphenyl co-treated with 2,4,5,2',4',5'-hexachlorobiphenyl co-treated with PCB 180] results in decreased expression of GMPPA mRNA (PMID 25510870)
- [2,4,4'-trichlorobiphenyl co-treated with 2,5,2',5'-tetrachlorobiphenyl co-treated with 2,4,5,2',5'-pentachlorobiphenyl co-treated with 2,2',3',4,4',5-hexachlorobiphenyl co-treated with 2,4,5,2',4',5'-hexachlorobiphenyl co-treated with PCB 180] results in increased expression of GMPS mRNA (PMID 25510870)
- [2,4,4'-trichlorobiphenyl co-treated with 2,5,2',5'-tetrachlorobiphenyl co-treated with 2,4,5,2',5'-pentachlorobiphenyl co-treated with 2,2',3',4,4',5-hexachlorobiphenyl co-treated with 2,4,5,2',4',5'-hexachlorobiphenyl co-treated with PCB 180] results in decreased expression of GNAL mRNA (PMID 25510870)
- [2,4,4'-trichlorobiphenyl co-treated with 2,5,2',5'-tetrachlorobiphenyl co-treated with 2,4,5,2',5'-pentachlorobiphenyl co-treated with 2,2',3',4,4',5-hexachlorobiphenyl co-treated with 2,4,5,2',4',5'-hexachlorobiphenyl co-treated with PCB 180] results in increased expression of GNB3 mRNA (PMID 25510870)
- [2,4,4'-trichlorobiphenyl co-treated with 2,5,2',5'-tetrachlorobiphenyl co-treated with 2,4,5,2',5'-pentachlorobiphenyl co-treated with 2,2',3',4,4',5-hexachlorobiphenyl co-treated with 2,4,5,2',4',5'-hexachlorobiphenyl co-treated with PCB 180] results in decreased expression of GNG13 mRNA (PMID 25510870)
- [2,4,4'-trichlorobiphenyl co-treated with 2,5,2',5'-tetrachlorobiphenyl co-treated with 2,4,5,2',5'-pentachlorobiphenyl co-treated with 2,2',3',4,4',5-hexachlorobiphenyl co-treated with 2,4,5,2',4',5'-hexachlorobiphenyl co-treated with PCB 180] results in decreased expression of GNG7 mRNA (PMID 25510870)
- [2,4,4'-trichlorobiphenyl co-treated with 2,5,2',5'-tetrachlorobiphenyl co-treated with 2,4,5,2',5'-pentachlorobiphenyl co-treated with 2,2',3',4,4',5-hexachlorobiphenyl co-treated with 2,4,5,2',4',5'-hexachlorobiphenyl co-treated with PCB 180] results in decreased expression of GNG8 mRNA (PMID 25510870)
- [2,4,4'-trichlorobiphenyl co-treated with 2,5,2',5'-tetrachlorobiphenyl co-treated with 2,4,5,2',5'-pentachlorobiphenyl co-treated with 2,2',3',4,4',5-hexachlorobiphenyl co-treated with 2,4,5,2',4',5'-hexachlorobiphenyl co-treated with PCB 180] results in increased expression of GPC2 mRNA (PMID 25510870)
- [2,4,4'-trichlorobiphenyl co-treated with 2,5,2',5'-tetrachlorobiphenyl co-treated with 2,4,5,2',5'-pentachlorobiphenyl co-treated with 2,2',3',4,4',5-hexachlorobiphenyl co-treated with 2,4,5,2',4',5'-hexachlorobiphenyl co-treated with PCB 180] results in decreased expression of GPC5 mRNA (PMID 25510870)
- [2,4,4'-trichlorobiphenyl co-treated with 2,5,2',5'-tetrachlorobiphenyl co-treated with 2,4,5,2',5'-pentachlorobiphenyl co-treated with 2,2',3',4,4',5-hexachlorobiphenyl co-treated with 2,4,5,2',4',5'-hexachlorobiphenyl co-treated with PCB 180] results in decreased expression of GPR137C mRNA (PMID 25510870)
- [2,4,4'-trichlorobiphenyl co-treated with 2,5,2',5'-tetrachlorobiphenyl co-treated with 2,4,5,2',5'-pentachlorobiphenyl co-treated with 2,2',3',4,4',5-hexachlorobiphenyl co-treated with 2,4,5,2',4',5'-hexachlorobiphenyl co-treated with PCB 180] results in decreased expression of GPR165 mRNA (PMID 25510870)
- [2,4,4'-trichlorobiphenyl co-treated with 2,5,2',5'-tetrachlorobiphenyl co-treated with 2,4,5,2',5'-pentachlorobiphenyl co-treated with 2,2',3',4,4',5-hexachlorobiphenyl co-treated with 2,4,5,2',4',5'-hexachlorobiphenyl co-treated with PCB 180] results in decreased expression of GPR37 mRNA (PMID 25510870)
- [2,4,4'-trichlorobiphenyl co-treated with 2,5,2',5'-tetrachlorobiphenyl co-treated with 2,4,5,2',5'-pentachlorobiphenyl co-treated with 2,2',3',4,4',5-hexachlorobiphenyl co-treated with 2,4,5,2',4',5'-hexachlorobiphenyl co-treated with PCB 180] results in decreased expression of GPR75 mRNA (PMID 25510870)
- [2,4,4'-trichlorobiphenyl co-treated with 2,5,2',5'-tetrachlorobiphenyl co-treated with 2,4,5,2',5'-pentachlorobiphenyl co-treated with 2,2',3',4,4',5-hexachlorobiphenyl co-treated with 2,4,5,2',4',5'-hexachlorobiphenyl co-treated with PCB 180] results in increased expression of GPR82 mRNA (PMID 25510870)
- [2,4,4'-trichlorobiphenyl co-treated with 2,5,2',5'-tetrachlorobiphenyl co-treated with 2,4,5,2',5'-pentachlorobiphenyl co-treated with 2,2',3',4,4',5-hexachlorobiphenyl co-treated with 2,4,5,2',4',5'-hexachlorobiphenyl co-treated with PCB 180] results in increased expression of GPR88 mRNA (PMID 25510870)
- [2,4,4'-trichlorobiphenyl co-treated with 2,5,2',5'-tetrachlorobiphenyl co-treated with 2,4,5,2',5'-pentachlorobiphenyl co-treated with 2,2',3',4,4',5-hexachlorobiphenyl co-treated with 2,4,5,2',4',5'-hexachlorobiphenyl co-treated with PCB 180] results in decreased expression of GPRC5B mRNA (PMID 25510870)
- [2,4,4'-trichlorobiphenyl co-treated with 2,5,2',5'-tetrachlorobiphenyl co-treated with 2,4,5,2',5'-pentachlorobiphenyl co-treated with 2,2',3',4,4',5-hexachlorobiphenyl co-treated with 2,4,5,2',4',5'-hexachlorobiphenyl co-treated with PCB 180] results in decreased expression of GPRC5C mRNA (PMID 25510870)
- [2,4,4'-trichlorobiphenyl co-treated with 2,5,2',5'-tetrachlorobiphenyl co-treated with 2,4,5,2',5'-pentachlorobiphenyl co-treated with 2,2',3',4,4',5-hexachlorobiphenyl co-treated with 2,4,5,2',4',5'-hexachlorobiphenyl co-treated with PCB 180] results in increased expression of GPRIN3 mRNA (PMID 25510870)
- [2,4,4'-trichlorobiphenyl co-treated with 2,5,2',5'-tetrachlorobiphenyl co-treated with 2,4,5,2',5'-pentachlorobiphenyl co-treated with 2,2',3',4,4',5-hexachlorobiphenyl co-treated with 2,4,5,2',4',5'-hexachlorobiphenyl co-treated with PCB 180] results in decreased expression of GPX4 mRNA (PMID 25510870)
- [2,4,4'-trichlorobiphenyl co-treated with 2,5,2',5'-tetrachlorobiphenyl co-treated with 2,4,5,2',5'-pentachlorobiphenyl co-treated with 2,2',3',4,4',5-hexachlorobiphenyl co-treated with 2,4,5,2',4',5'-hexachlorobiphenyl co-treated with PCB 180] results in decreased expression of GPX6 mRNA (PMID 25510870)
- [2,4,4'-trichlorobiphenyl co-treated with 2,5,2',5'-tetrachlorobiphenyl co-treated with 2,4,5,2',5'-pentachlorobiphenyl co-treated with 2,2',3',4,4',5-hexachlorobiphenyl co-treated with 2,4,5,2',4',5'-hexachlorobiphenyl co-treated with PCB 180] results in decreased expression of GRAMD2A mRNA (PMID 25510870)
- [2,4,4'-trichlorobiphenyl co-treated with 2,5,2',5'-tetrachlorobiphenyl co-treated with 2,4,5,2',5'-pentachlorobiphenyl co-treated with 2,2',3',4,4',5-hexachlorobiphenyl co-treated with 2,4,5,2',4',5'-hexachlorobiphenyl co-treated with PCB 180] results in increased expression of GRAP2 mRNA (PMID 25510870)
- [2,4,4'-trichlorobiphenyl co-treated with 2,5,2',5'-tetrachlorobiphenyl co-treated with 2,4,5,2',5'-pentachlorobiphenyl co-treated with 2,2',3',4,4',5-hexachlorobiphenyl co-treated with 2,4,5,2',4',5'-hexachlorobiphenyl co-treated with PCB 180] results in increased expression of GREB1 mRNA (PMID 25510870)
- [2,4,4'-trichlorobiphenyl co-treated with 2,5,2',5'-tetrachlorobiphenyl co-treated with 2,4,5,2',5'-pentachlorobiphenyl co-treated with 2,2',3',4,4',5-hexachlorobiphenyl co-treated with 2,4,5,2',4',5'-hexachlorobiphenyl co-treated with PCB 180] results in decreased expression of GRIN2A mRNA (PMID 25510870)
- [2,4,4'-trichlorobiphenyl co-treated with 2,5,2',5'-tetrachlorobiphenyl co-treated with 2,4,5,2',5'-pentachlorobiphenyl co-treated with 2,2',3',4,4',5-hexachlorobiphenyl co-treated with 2,4,5,2',4',5'-hexachlorobiphenyl co-treated with PCB 180] results in increased expression of GRIN2B mRNA (PMID 25510870)
- [2,4,4'-trichlorobiphenyl co-treated with 2,5,2',5'-tetrachlorobiphenyl co-treated with 2,4,5,2',5'-pentachlorobiphenyl co-treated with 2,2',3',4,4',5-hexachlorobiphenyl co-treated with 2,4,5,2',4',5'-hexachlorobiphenyl co-treated with PCB 180] results in decreased expression of GRIN2C mRNA (PMID 25510870)
- [2,4,4'-trichlorobiphenyl co-treated with 2,5,2',5'-tetrachlorobiphenyl co-treated with 2,4,5,2',5'-pentachlorobiphenyl co-treated with 2,2',3',4,4',5-hexachlorobiphenyl co-treated with 2,4,5,2',4',5'-hexachlorobiphenyl co-treated with PCB 180] results in increased expression of GRK3 mRNA (PMID 25510870)
